MNXR104718: L(+)-tartrate dehydratase

Reaction: oxaloacetate (MNXM46) + H2O (WATER) = (2R,3R)-tartrate (MNXM737997)
Mass and charge balanced.
Compounds:
- oxaloacetate (MNXM46; chebi:16452), C4H2O5, charge -2, SMILES O=C([O-])CC(=O)C(=O)[O-]
- H2O (WATER; mnx:WATER), H2O, charge 0, SMILES [H]O[H]
- (2R,3R)-tartrate (MNXM737997; chebi:30924), C4H4O6, charge -2, SMILES O=C([O-])[C@H](O)[C@@H](O)C(=O)[O-]
EC numbers: 4.2.1.32 (L(+)-tartrate dehydratase)

The same reaction in each source database:
- BiGG TARTD (L(+)-tartrate dehydratase): H2O H2O + Oxaloacetate = L-tartrate
- KEGG R00339 ((R,R)-tartrate hydro-lyase (oxaloacetate-forming)): (R,R)-Tartaric acid <=> Oxaloacetate + H2O
- MetaCyc LTARTDEHYDRA-RXN: L-tartrate => oxaloacetate + H2O
- Rhea 15413: (2R,3R)-tartrate = oxaloacetate + H2O
- ModelSEED rxn00245 ((R,R)-tartrate hydro-lyase (oxaloacetate-forming); (R,R)-Tartrate hydro-lyase; (R,R)-tartrate hydro-lyase; (S,S)-Tartrate hydro-lyase; L(+)-tartrate dehydratase; L-(+)-tartaric acid dehydratase; L-tartrate dehydratase; R00339; tartaric acid dehydrase; tartrate dehydratase): Tartrate = H2O + Oxaloacetate
